Reaction: NAD+ + 2-Dehydro-3-deoxy-L-gluconate <-> NADH + H+ + 2,4-Didehydro-3-deoxy-L-gluconate (SABIO-RK)

Xanthomonas campestris: With NAD(+) or NADP(+) as acceptor (EC 1.1.1), XCC4069 (Q8P3K2). Source: Evolution of Enzymatic Activities in the Enolase Superfamily: l-Fuconate Dehydratase from Xanthomonas campestris (PMID 17144652).
  2-Dehydro-3-deoxy-L-gluconate + NAD+ => H+ + 2,4-Didehydro-3-deoxy-L-gluconate + NADH; recombinant; pH 7.5, 25 °C; kcat/Km(2-Dehydro-3-deoxy-L-gluconate) 1600 M^-1 s^-1, concentration(NAD+) 0.0015 M, kcat 9.8 ± 0.29 s^-1, Km(2-Dehydro-3-deoxy-L-gluconate) 0.0062 ± 0.0004 M